Organisms with evidence: Cymbopogon martinii, Rosa hybrid cultivar
Source: PlantCyc 17.0

Steps:
1. geraniol + acetyl-CoA => geranyl acetate + coenzyme A (EC 2.3.1.84)
   enzyme: geraniol acetyl CoA acetyltransferase [Cymbopogon martinii], encoded by G-10530; evidence: PMID 16168947. Note: Geraniol acetyl CoA acetyltransferase activity was detected and purified from Palmarosa Cymbopogon martinii which has large amounts of geraniol and geranyl acetate in its commercially valuable essential oil. This enzyme was shown to convert geraniol into geranyl acetate.
   enzyme: geraniol acetyltransferase [Rosa hybrid cultivar], encoded by RhAAT1; evidence: PMID 12692346. Note: A cDNA clone was isolated from petals of 'fragrant cloud' Rosa. The cDNA was recombinantly expressed in E. coli and the molecular weight of the protein was determined at 51.7 kDa. The cDNA encoded a protein with high similarity to BAHD family of acetyltransferase. The protein is geraniol acetyltransferase and shown to accept alcohols like geraniol and citronellol with acetyl Coenzyme A and produce the corresponding esters; geranyl acetate and citronellyl acetate.
   follows step 2
2. geranyl acetate + H2O => H+ + geraniol + acetate (EC 3.1.1)
   enzyme: geranyl acetate esterase [Cymbopogon martinii], gene not recorded; evidence: PMID 12737976, 11397433. Note: Five esterase isozymes were detected in the inflorescence development of Cymbopogon martinii. The enzyme fractions separated on PAGE gels and gas chromatography were shown to have geraniol acetate cleaving esterase activity. The protein catalyzed the conversion of geranyl acetate to geraniol with addition of water. The catalysis of geranyl acetate was linear for 6 hours.

Genes (2): G-10530, RhAAT1

This is the pathway geranyl acetate biosynthesis

Identifier: PWY-5835
Pathway class: Monoterpenoid Biosynthesis; Metabolite Interconversion
Linked pathways: geraniol -> geraniol and geranial biosynthesis
Expected taxonomic range: Viridiplantae
References: PMID 12692346, 12737976, 17636322, 11397433

Summary:
Monoterpenoids are derived from inter-conversions such as stereospecific isomerizations, acetylations, deacetylations, cyclizations and dehydrogenations. These metabolic transformations are important determinants of the typical characteristics of secondary metabolites. In Cymbopogon martinii during inflorescence development, geranyl acetate in the essential oil decreases with consecutive increase in geraniol. The metabolic steps involved in this interconversion are; a) removal of diphosphate from geranyl pyrophosphate, b) acetylation of geraniol to geranyl acetate and c) deacetylation of geranyl acetate back to geraniol [PMID 12737976]. The acetylation of geraniol has been demonstrated in roses and in palmarosa essential oils. The aroma of roses is due to several hundred volatiles including terpenes, esters and phenolic derivatives [PMID 12692346]. Volatile esters such as geranyl acetate, citronellyl acetate, 2-phenylethyl acetate and hexanyl acetate are important contributors to the aroma of roses. The emission of geranyl acetate along with (+)-germacrene D oscillates in a diurnal cycle peaking during the light period. This also follows the endogenous fluctuations of the underlying genes of geranyl acetate transferase and (+)-germacrene D synthase [PMID 17636322]. The enzyme geraniol acetyl CoA acetyltransferase has been detected in palmarosa and isolated in rosa. The final step of enzymic deacetylation of geranyl acetate to geraniol has been demonstrated in palmarosa with the isolation of geraniol acetate cleaving esterase from inflorescence [PMID 11397433],. Palmarosa oil is constituted of 90% of geraniol and geranyl acetate [PMID 11397433].
